Organism: Homo sapiens

Complexes listed under this subunit:
[this subunit] x4 [PDB; PDB:1f9r, PDB:4r9y, PDB:1pfn, PDB:4rau, PDB:1f9q, PDB:1f9s, PDB:4r9w, PDB:1rhp]

Subunit: PF4